Stx6 (MGI:MGI:1926235)
Organism: Mus musculus
Type: Gene Ontology causal activity model

Annotated activities:
- Stx6 acts causally upstream of or within endosome organization [PMID 14668490]
- Stx6 acts causally upstream of or within endocytic recycling [PMID 25799061]
- Stx6 has protein binding; input Vps18 [PMID 14668490]
Other statements:
- Stx6 (located in Golgi apparatus (part of neuron)) [PMID 23485813]
- Stx6 (located in Golgi apparatus) [PMID 14622145]
- Stx6 (located in membrane) [PMID 15886206]
- Stx6 (located in recycling endosome) [PMID 23269685]
- Stx6 (located in trans-Golgi network (part of CNS neuron (sensu Vertebrata); part of hippocampus)) [PMID 17003121]
- Stx6 (located in trans-Golgi network membrane) [PMID 19338761]
- Stx6 (located in trans-Golgi network) [PMID 17003038]
- Stx6 (part of SNARE complex) [GO_REF:0000008]